RPP2A (SGD:S000005399)
GO-CAM causal activity model. Organism: Saccharomyces cerevisiae S288C.

Annotated activities:
- RPP2A acts in cytoplasmic translation [PMID 1601875]
- RPP2A has protein kinase activator activity [PMID 24391917]
- RPP2A has structural constituent of ribosome [PMID 22096102]
Other statements:
- RPP2A (part of cytosolic large ribosomal subunit) [PMID 22096102]